# PLAUR
Organism: Homo sapiens
Protein name: Urokinase plasminogen activator surface receptor

Receptors in cell-cell communication lists:
1. ITGAV+ITGB3: listed by CellPhoneDB v5, ICELLNET v2; Signaling by Plasminogen Activator; receptor-receptor; Cell adhesion; PMID 11053440, 15863511, 14985115, 12615913
2. ITGB1+ITGA4: listed by CellPhoneDB v5, ICELLNET v2; Signaling by Plasminogen Activator; receptor-receptor; Cell adhesion; PMID 11053440
3. FPR2 (N-formyl peptide receptor 2): listed by ConnectomeDB2025; PMID 15494526
4. IGF2R (Cation-independent mannose-6-phosphate receptor): listed by ConnectomeDB2025; inferred from the human pair; PMID 9566979
5. ITGA4 (Integrin alpha-4): listed by ConnectomeDB2025; PMID 11053440
6. ITGA6 (Integrin alpha-6): listed by ConnectomeDB2025; PMID 11053440
7. ITGA9 (Integrin alpha-9): listed by ConnectomeDB2025; PMID 11053440
8. ITGAV (Integrin alpha-V): listed by ConnectomeDB2025; PMID 11053440
9. ITGAV+ITGB5: listed by ICELLNET v2; Cell adhesion; PMID 12615913
10. ITGB1 (Integrin beta-1): listed by ConnectomeDB2025; PMID 11053440
11. ITGB3 (Integrin beta-3): listed by ConnectomeDB2025; PMID 11053440
12. LRP1 (Prolow-density lipoprotein receptor-related protein 1): listed by ConnectomeDB2025; PMID 10896774
13. LRP1B (Low-density lipoprotein receptor-related protein 1B): listed by Baccin 2019 (via LIANA); most lists have ligand and receptor the other way round
14. PLAU (Urokinase-type plasminogen activator): listed by HPMR (via LIANA); most lists have ligand and receptor the other way round